Reaction: H2O + 4-Nitrophenyl 6-phospho-alpha-D-glucoside <-> alpha-D-Glucose 6-phosphate + p-Nitrophenol (SABIO-RK)

Bacillus subtilis: maltose-6'-phosphate glucosidase (EC 3.2.1.122), glvA (P54716). Source: Mechanism of GlvA from Bacillus subtilis: a detailed kinetic analysis of a 6-phospho-alpha-glucosidase from glycoside hydrolase family 4 (PMID 17676871).
  - H2O + 4-Nitrophenyl 6-phospho-alpha-D-glucoside => p-Nitrophenol + alpha-D-Glucose 6-phosphate; cofactor Mn2+, NAD+; rate law Michaelis-Menten; pH 7.5, 37 °C; kcat/Km(4-Nitrophenyl 6-phospho-alpha-D-glucoside) 1.4e+04 M^-1 s^-1, concentration(NAD+) 0.0001 M, Km(4-Nitrophenyl 6-phospho-alpha-D-glucoside) 5.2e-05 M, concentration(unknown compound) 6.5e-08 M, concentration(Mn2+) 0.001 M, kcat 0.7 s^-1
  - 4-Nitrophenyl 6-phospho-alpha-D-glucoside + H2O => alpha-D-Glucose 6-phosphate + p-Nitrophenol; cofactor Mn2+, NAD+; rate law Michaelis-Menten; pH 8.4, 37 °C; kcat 0.85 s^-1, Km(4-Nitrophenyl 6-phospho-alpha-D-glucoside) 1.4e-05 M, concentration(NAD+) 0.0001 M, concentration(Mn2+) 0.001 M, concentration(unknown compound) 6.5e-08 M, kcat/Km(4-Nitrophenyl 6-phospho-alpha-D-glucoside) 6e+04 M^-1 s^-1
  - H2O + 4-Nitrophenyl 6-phospho-alpha-D-glucoside => alpha-D-Glucose 6-phosphate + p-Nitrophenol; cofactor NAD+, Mn2+
  - H2O + 4-Nitrophenyl 6-phospho-alpha-D-glucoside => alpha-D-Glucose 6-phosphate + p-Nitrophenol; cofactor Mn2+, NAD+
  - 4-Nitrophenyl 6-phospho-alpha-D-glucoside + H2O => alpha-D-Glucose 6-phosphate + p-Nitrophenol; cofactor NAD+, Mn2+
  - 4-Nitrophenyl 6-phospho-alpha-D-glucoside + H2O => alpha-D-Glucose 6-phosphate + p-Nitrophenol; inhibited by Cellobiose 6'-phosphate; cofactor NAD+, Mn2+; rate law Competitive inhibition; pH 7.5, 37 °C; concentration(Mn2+) 0.001 M, Ki(Cellobiose 6'-phosphate) 3e-05 M, concentration(NAD+) 0.0001 M
  - H2O + 4-Nitrophenyl 6-phospho-alpha-D-glucoside => alpha-D-Glucose 6-phosphate + p-Nitrophenol; inhibited by Methyl 6-phospho-beta-D-glucoside; cofactor NAD+, Mn2+; rate law Competitive inhibition; pH 7.5, 37 °C; concentration(Mn2+) 0.001 M, Ki(Methyl 6-phospho-beta-D-glucoside) 7.5e-05 M, concentration(NAD+) 0.0001 M
Bacillus subtilis: maltose-6'-phosphate glucosidase (EC 3.2.1.122), glvA (P54716). Source: The gene glvA of Bacillus subtilis 168 encodes a metal-requiring, NAD(H)-dependent 6-phospho-alpha-glucosidase. Assignment to family 4 of the glycosylhydrolase superfamily (PMID 9765262).
  - H2O + 4-Nitrophenyl 6-phospho-alpha-D-glucoside => alpha-D-Glucose 6-phosphate + p-Nitrophenol; cofactor Mn2+, NAD+; rate law Michaelis-Menten; recombinant; pH 7.5, 37 °C; Vmax 3.667e-05 mol s^-1 g^-1, concentration(NAD+) 0.0001 M, concentration(Mn2+) 0.001 M, Km(4-Nitrophenyl 6-phospho-alpha-D-glucoside) 9e-05 M, concentration(4-Nitrophenyl 6-phospho-alpha-D-glucoside) 0 to 0.001 M
  - H2O + 4-Nitrophenyl 6-phospho-alpha-D-glucoside => alpha-D-Glucose 6-phosphate + p-Nitrophenol; cofactor NAD+, Mn2+; recombinant; pH 7.5, 37 °C; concentration(4-Nitrophenyl 6-phospho-alpha-D-glucoside) 0.001 M, concentration(Mn2+) 0.0005 M, concentration(NAD+) 0 to 0.0001 M, Km(NAD+) 3.7e-05 M
  - H2O + 4-Nitrophenyl 6-phospho-alpha-D-glucoside => p-Nitrophenol + alpha-D-Glucose 6-phosphate; cofactor Mn2+, NADH; recombinant; pH 7.5, 37 °C; concentration(4-Nitrophenyl 6-phospho-alpha-D-glucoside) 0.001 M, Km(NADH) 0.0002 M, concentration(NADH) 0 to 0.0001 M, concentration(Mn2+) 0.0005 M
  - H2O + 4-Nitrophenyl 6-phospho-alpha-D-glucoside => alpha-D-Glucose 6-phosphate + p-Nitrophenol; cofactor NAD+, Mn2+; recombinant; pH 7.5, 37 °C; concentration(4-Nitrophenyl 6-phospho-alpha-D-glucoside) 0.001 M, concentration(NAD+) 0.0001 M, concentration(Mn2+) 0 to 0.0005 M, Km(Mn2+) 0.00031 M
Clostridium acetobutylicum: maltose-6'-phosphate glucosidase (EC 3.2.1.122), pagL (Q97DP6). Source: Genes malh and pagl of Clostridium acetobutylicum ATCC 824 encode NAD+- and Mn2+-dependent phospho-alpha-glucosidase(s) (PMID 14570887).
  - 4-Nitrophenyl 6-phospho-alpha-D-glucoside + H2O => alpha-D-Glucose 6-phosphate + p-Nitrophenol; activated by 1,4-Dithiothreitol; cofactor NAD+, Mn2+; rate law Michaelis-Menten; recombinant; pH 7.5, 37 °C; Vmax 7.333e-05 ± 3.333e-06 mol s^-1 g^-1, concentration(Mn2+) 0.001 M, Km(4-Nitrophenyl 6-phospho-alpha-D-glucoside) 5.83e-05 ± 5.6e-06 M, concentration(1,4-Dithiothreitol) 0.02 M, concentration(4-Nitrophenyl 6-phospho-alpha-D-glucoside) 0.0002 to 0.003 M, concentration(unknown compound) 0.05 to 0.15 mg/ml, concentration(NAD+) 0.001 M
Clostridium acetobutylicum: maltose-6'-phosphate glucosidase (EC 3.2.1.122), malH (Q97LM4). Source: Genes malh and pagl of Clostridium acetobutylicum ATCC 824 encode NAD+- and Mn2+-dependent phospho-alpha-glucosidase(s) (PMID 14570887).
  - H2O + 4-Nitrophenyl 6-phospho-alpha-D-glucoside => p-Nitrophenol + alpha-D-Glucose 6-phosphate; activated by 1,4-Dithiothreitol; cofactor NAD+, Mn2+; rate law Michaelis-Menten; recombinant; pH 7.5, 37 °C; concentration(4-Nitrophenyl 6-phospho-alpha-D-glucoside) 0.0002 to 0.003 M, Km(4-Nitrophenyl 6-phospho-alpha-D-glucoside) 2.84e-05 ± 5.9e-06 M, concentration(Mn2+) 0.001 M, concentration(NAD+) 0.001 M, concentration(1,4-Dithiothreitol) 0.02 M, concentration(unknown compound) 0.05 to 0.15 mg/ml, Vmax 8.667e-05 ± 6.667e-06 mol s^-1 g^-1
Fusobacterium mortiferum: maltose-6'-phosphate glucosidase (EC 3.2.1.122), malH (O06901). Source: Purification from Fusobacterium mortiferum ATCC 25557 of a 6-phosphoryl-O-alpha-D-glucopyranosyl:6-phosphoglucohydrolase that hydrolyzes maltose 6-phosphate and related phospho-alpha-D-glucosides (PMID 7730284).
  - H2O + 4-Nitrophenyl 6-phospho-alpha-D-glucoside => p-Nitrophenol + alpha-D-Glucose 6-phosphate; activated by 1,4-Dithiothreitol; cofactor Mn2+; rate law Michaelis-Menten; pH 7, 37 °C; Vmax 4.167e-05 mol s^-1 g^-1, concentration(1,4-Dithiothreitol) 0.001 M, concentration(Mn2+) 0.001 M, Km(4-Nitrophenyl 6-phospho-alpha-D-glucoside) 0.002 M
Klebsiella pneumoniae: maltose-6'-phosphate glucosidase (EC 3.2.1.122).
  - 4-Nitrophenyl 6-phospho-alpha-D-glucoside + H2O => alpha-D-Glucose 6-phosphate + p-Nitrophenol; recombinant; pH 7.5; concentration(Mn2+) 0.001 M, Vmax 4.033e-05 ± 4.167e-06 mol s^-1 g^-1, concentration(unknown compound) 0.045 mg/ml, concentration(NAD+) 0.001 M, concentration(4-Nitrophenyl 6-phospho-alpha-D-glucoside) 0.0002 to 0.004 M, Km(4-Nitrophenyl 6-phospho-alpha-D-glucoside) 5e-05 ± 1e-05 M